MNXR107466: NADPH2:quinone oxidoreductase

Reaction: 2 Quinone + NADPH = NADP(+) + 2 Semiquinone
Not balanced or not checked.
EC numbers: 1.6.5.5 (NADPH:quinone reductase)

The same reaction in each source database:
- KEGG R02364 (NADPH2:quinone oxidoreductase): 2 Quinone + NADPH + H+ <=> 2 Semiquinone + NADP+
